MIR6781 (Homo sapiens): relations recorded in Comparative Toxicogenomics Database

MIR6781 is affected by chromium(6+) [PMID 35101437].